A biochemical reaction

## Equation
1,4-alpha-D-Glucan(n) + ADP-glucose <=> 1,4-alpha-D-Glucan(n+1) + ADP

The reaction described above: ADP-glucose:1,4-alpha-D-glucan 4-alpha-D-glucosyltransferase
KEGG reaction R06049

## Enzymes
* starch synthase (glycosyl-transferring) (EC 2.4.1.21)

## Comment
* Same as: R02421
